Type: synthetic organic

Targets:
- fibroblast growth factor receptor 2 [FGFR2] (inhibitor, inhibition; pIC50 7.3-8.0; human)
- fibroblast growth factor receptor 3 [FGFR3] (inhibitor, inhibition; pIC50 6.3-7.3; human)

Ligand: lavengratinib